A compound

Properties:
- Formula: C32H33N5O10
- Exact mass: 647.2227
- Mol weight: 647.63

Pathways:
- Antifolate resistance (map01523)

Name of this compound: BGC 945
KEGG compound C21279
Also called: ONX 0801

Cross-references:
- CAS: 501332-69-0
- PubChem: 318172259
- ChEBI: 190251
- PDB-CCD: 1JY[PDBj]
